One subsystem of iECD_1391, a genome-scale metabolic model of Escherichia coli BL21(DE3): 5 reactions and 5 genes.

- 2-Hydroxyhepta-2-4-dienedioate <=> 2-Oxohept-3-ene-1,7-dioate in the cytosol. 2-hydroxyhepta-2,4-diene-1,7-dioate isomerase, encoded by hpaG. MetaNetX MNXR143163.
- 2 Reduced glutathione + Hydrogen peroxide => Oxidized glutathione + 2 H2O in the cytosol. Glutathione peridoxase (EC 1.11.1.9), encoded by btuE. Rhea 16833, 16836; KEGG R00274; MetaNetX MNXR100446.
- Agmatine [periplasm] + Putrescine [cytosol] <=> Agmatine [cytosol] + Putrescine [periplasm]. Agmatine/putrescine antiporter (periplasm), encoded by pheP. MetaNetX MNXR95553.
- 2 GTP => Cyclic diguanosine monophosphate + 2 Diphosphate in the cytosol. Diguanylate cyclase, encoded by ydeZ. MetaNetX MNXR97353.
- O-Acetyl-L-serine + Thiosulfate => Acetate + S-Sulfo-L-cysteine in the cytosol. O-acetyl-L-serine sulfhydrylase (EC 2.5.1.47), encoded by cysM. Rhea 30891, 30893; KEGG R03132; MetaNetX MNXR95415.

Genes: hpaG, btuE, pheP, ydeZ, cysM

Subsystem: Exchange